Pathway: L-valine biosynthesis
Organism: Bifidobacterium longum subsp. infantis (strain ATCC 15697 / DSM 20088 / JCM 1222 / NCTC 11817 / S12)

Class: Amino-acid biosynthesis

Sub-pathway: L-valine from pyruvate
Step 3 of 4: Dihydroxy-acid dehydratase, gene ilvD (Blon_2134), UniProt B7GUP9, EC 4.2.1.9
  (2R)-2,3-dihydroxy-3-methylbutanoate => 3-methyl-2-oxobutanoate + H2O [RHEA:24809]
  (2R,3R)-2,3-dihydroxy-3-methylpentanoate => (S)-3-methyl-2-oxopentanoate + H2O [RHEA:27694]
  Cofactors: [2Fe-2S] cluster, Mg(2+)
  Function: Functions in the biosynthesis of branched-chain amino acids. Catalyzes the dehydration of (2R,3R)-2,3-dihydroxy-3-methylpentanoate (2,3-dihydroxy-3-methylvalerate) into 2-oxo-3-methylpentanoate (2-oxo-3-methylvalerate) and of (2R)-2,3-dihydroxy-3-methylbutanoate (2,3-dihydroxyisovalerate) into 2-oxo-3-methylbutanoate (2-oxoisovalerate), the penultimate precursor to L-isoleucine and L-valine, respectively.
  Evidence for the pathway: by sequence model
